References for The Anion Exchanger (AE) Family (TC 2.A.31)
==========================================================

Becker, H.M., and J.W. Deitmer. (2007). Carbonic anhydrase II increases the activity of the human electrogenic Na+/HCO3- cotransporter. J. Biol. Chem. 282: 13508-13521.
Burnham, C.E., H. Amlal, Z. Wang, G.E. Shull, and M. Soleimani. (1997). Cloning and functional expression of a human kidney Na+:HCO3- cotransporter. J. Biol. Chem. 272: 19111-19114.
Chang, M.H., J. DiPiero, F.D. Sönnichsen, and M.F. Romero. (2008). Entry to "formula tunnel" revealed by SLC4A4 human mutation and structural model. J. Biol. Chem. 283: 18402-18410.
Chen, L.M., M.L. Kelly, J.D. Rojas, M.D. Parker, H.S. Gill, B.A. Davis, and W.F. Boron. (2008). Use of a new polyclonal antibody to study the distribution and glycosylation of the sodium-coupled bicarbonate transporter NCBE in rodent brain. Neuroscience. 151: 374-385.
Choi, I., C. Aalkjaer, E.L. Boulpaep, and W.F. Boron. (2000). An electroneutral sodium/bicarbonate cotransporter NBCn1 and associated sodium channel. Nature 405: 571-575.
Espanol, M.J. and M.H. Saier, Jr. (1995). Topological and segmental phylogenetic analyses of the anion exchanger (band 3) family of transporters. Mol. Membr. Biol. 12: 193-100.
Gonzalez-Begne, M., T. Nakamoto, H.V. Nguyen, A.K. Stewart, S.L. Alper, and J.E. Melvin. (2007). Enhanced formation of a HCO3- transport metabolon in exocrine cells of Nhe1-/- mice. J. Biol. Chem. 282: 35125-35132.
Grichtchenko, I.I., I. Choi, X. Zhong, P. Bray-Ward, J.M. Russell, and W.F. Boron. (2001). Cloning, characterization, and chromosomal mapping of a human electroneutral Na+-driven Cl-HCO3 exchanger. J. Biol. Chem. 276: 8358-8363.
Jacobs, S., E. Ruusuvuori, S.T. Sipilä, A. Haapanen, H.H. Damkier, I. Kurth, M. Hentschke, M. Schweizer, Y. Rudhard, L.M. Laatikainen, J. Tyynelä, J. Praetorius, J. Voipio, and C.A. Hübner CA. (2008). Mice with targeted Slc4a10 gene disruption have small brain ventricles and show reduced neuronal excitability. Proc. Natl. Acad. Sci U S A. 105: 311-316.
Jennings, M.L., T.R. Howren, J. Cui, M. Winters, and R. Hannigan. (2007). Transport and regulatory characteristics of the yeast bicarbonate transporter homolog Bor1p. Am. J. Physiol. Cell Physiol. 293: C468-476.
Keskanokwong, T., H.J. Shandro, D.E. Johnson, S. Kittanakom, G.L. Vilas, P. Thorner, R.A. Reithmeier, V. Akkarapatumwong, P.T. Yenchitsomanus, and J.R. Casey. (2007). Interaction of integrin-linked kinase with the kidney chloride/bicarbonate exchanger, kAE1. J. Biol. Chem. 282: 23205-23218.
Kittanakom, S., E. Cordat, and R.A. Reithmeier. (2008). Dominant-negative effect of Southeast Asian ovalocytosis anion exchanger 1 in compound heterozygous distal renal tubular acidosis. Biochem. J. 410: 271-281.
Kleinhorst, A., A. Oslender, C.W.M. Haest, and B. Deuticke. (1998). Band 3-mediated flip-flop and phosphatase-catalyzed cleavage of a long-chain alkyl phosphate anion in the human erythrocyte membrane. J. Membr. Biol. 165: 111-124.
Lee, M.G., W.C. Wigley, W. Zeng, L.E. Noel, C.R. Marino, P.J. Thomas, and S. Muallem. (1999). Regulation of Cl-/HCO3- exchange by cystic fibrosis transmembrane conductance regulator expressed in NIH 3T3 and HEK 293 cells. J. Biol. Chem. 274: 3414-3421.
Millar, I.D. and P.D. Brown. (2008). NBCe2 exhibits a 3 HCO3-:1 Na+ stoichiometry in mouse choroid plexus epithelial cells. Biochem. Biophys. Res. Commun. 373: 550-554.
Ortwein, R., A. Oslenderkohnen, and B. Deuticke. (1994). Band 3, the anion exchanger of the erythrocyte membrane, is also a flippase. Biochim. Biophys. Acta 1191: 317-323.
Park, M., Q. Li, N. Shcheynikov, W. Zeng, and S. Muallem. (2004). NaBC1 is a ubiquitous electrogenic Na+-coupled borate transporter essential for cellular boron homeostasis and cell growth and proliferation. Mol. Cell. 16: 331-341.
Parker, M.D., R. Musa-Aziz, J.D. Rojas, I. Choi, C.M. Daly, and W.F. Boron. (2008). Characterization of human SLC4A10 as an electroneutral Na/HCO3 cotransporter (NBCn2) with Cl- self-exchange activity. J. Biol. Chem. 283: 12777-12788.
Piermarini, P.M., E.Y. Kim, and W.F. Boron. (2007). Evidence against a direct interaction between intracellular carbonic anhydrase II and pure C-terminal domains of SLC4 bicarbonate transporters. J. Biol. Chem. 282: 1409-1421.
Piermarini, P.M., I. Choi, and W.F. Boron. (2007). Cloning and characterization of an electrogenic Na/HCO3- cotransporter from the squid giant fiber lobe. Am. J. Physiol. Cell Physiol. 292: C2032-2045.
Reid, R. (2007). Identification of boron transporter genes likely to be responsible for tolerance to boron toxicity in wheat and barley. Plant Cell Physiol. 48: 1673-1678.
Romero, M.F. and W.F. Boron. (1999). Electrogenic Na+/HCO3- cotransporters: cloning and physiology. Annu. Rev. Physiol. 61: 699-723.
Romero, M.F., D. Henry, S. Nelson, P.J. Harte, A.K. Dillon, and C.M. Sciortino. (2000). Cloning and characterization of a Na+-driven anion exchanger (NDAE1). A new bicarbonate transporter. J. Biol. Chem. 275: 24552-24559.
Romero, M.F., M.A. Hediger, E.L. Boulpaep, and W.F. Boron. (1997). Expression cloning and characterization of a renal electrogenic Na+:HCO3- cotransporter. Nature 387: 409-413.
Serra, M.V., D. Kamp, and C.W.M. Haest. (1996). Pathways for flip-flop of mono- and di-anionic phospholipids in the erythrocyte membrane. Biochim. Biophys. Acta 1282: 263-273.
Sterling, D., R.A.F. Reithmeier, and J.R. Casey. (2001). A transport metabolon. Functional interaction of carbonic anhydrase II and chloride/bicarbonate exchangers. J. Biol. Chem. 276: 47886-47894.
Sussman, C.R., J. Zhao, C. Plata, J. Lu, C. Daly, N. Angle, J. Dipiero, I.A. Drummond, J.O. Liang, W.F. Boron, M.F. Romero, and M.H. Chang. (2009). Cloning, localization and functional expression of the electrogenic Na+ bicarbonate cotransporter (NBCe1) from zebrafish. Am. J. Physiol. Cell Physiol. [Epub: Ahead of Print]
Takano, J., K. Noguchi, M. Yasumori, M. Kobayashi, Z. Gajdos, K. Miwa, H. Hayashi, T. Yoneyama, and T. Fujiwara. (2002). Arabidopsis boron transporter for xylem loading. Nature 420: 337-340.
Tang, X.-B., J. Fujinaga, R. Kopito, and J.R. Casey. (1998). Topology of the region surrounding Glu681 of human AE1 protein, the erythrocyte anion exchanger. J. Biol. Chem. 273: 22545-22553.
Tatishchev, S., N. Abuladze, A. Pushkin, D. Newman, W. Liu, D. Weeks, G. Sachs, and I. Kurtz. (2003). Identification of membrane topography of the electrogenic sodium bicarbonate cotransporter pNBC1 by in vitro transcription/translation. Biochemistry 42: 755-765.
Toye, A.M., R.C. Williamson, M. Khanfar, B. Bader-Meunier, T. Cynober, M. Thibault, G. Tchernia, M. Déchaux, J. Delaunay, and L.J. Bruce. (2008). Band 3 Courcouronnes (Ser667Phe): a trafficking mutant differentially rescued by wild-type band 3 and glycophorin A. Blood 111(11): 5380-5389.
Tsuganezawa, H., K. Kobayashi, M. Iyori, T. Araki, A. Koizumi, S-I Watanabe, A. Kaneko, T. Fukao, T. Monkawa, T. Yoshida, D.K. Kim, Y. Kanai, H. Endou, M. Hayashi, and T. Saruta. (2001). A new member of the HCO3- transporter superfamily is an apical anion exchanger of beta-intercalated cells in the kidney. J. Biol. Chem. 276: 8180-8189.
Vondenhof, A., A. Oslender, B. Deuticke and C.W.M. Haest (1994). Band 3, an accidental flippase for anionic phospholipids. Biochemistry 33: 4517-4520.
Wang, C.Z., H. Yano, K. Nagashima, and S. Seino. (2000). The Na+-driven Cl-/HCO3- exchanger. Cloning, tissue distribution, and functional characterization. J. Biol. Chem. 275: 35486-35490.
Young, M.T. and M.J.A. Tanner. (2003). Distinct regions of human glycophorin A enhance human red cell anion exchanger (Band 3; AE1) transport function and surface trafficking. J. Biol. Chem. 278: 32954-32961.
Zhu, Q., D.W.K. Lee, and J.R. Casey. (2003). Novel topology in C-terminal region of the human plasma membrane anion exchanger, AE1. J. Biol. Chem. 278: 3112-3120.
Zhu, Q., L. Kao, R. Azimov, D. Newman, W. Liu, A. Pushkin, N. Abuladze, and I. Kurtz. (2010). Topological location and structural importance of the NBCe1-A residues mutated in proximal renal tubular acidosis. J. Biol. Chem. 285: 13416-13426.